# Targets of SWI4

Organism: Saccharomyces cerevisiae S288C
Source: Saccharomyces Genome Database

Targets (224):
- YNCP0022W (tA(AGC)P), tRNA-Ala: chromatin immunoprecipitation-chip
- YNCD0003W (tK(UUU)D), tRNA-Lys: chromatin immunoprecipitation-chip
- YNCP0017C (tK(UUU)P), tRNA-Lys: chromatin immunoprecipitation-chip
- KTI11 (YBL071W-A), Kti11p: chromatin immunoprecipitation-chip, cellular response to heat
- YBL111C, uncharacterized protein: microarray RNA expression level
- RCR1 (YBR005W), Rcr1p: microarray RNA expression level
- YRO2 (YBR054W), Yro2p: microarray RNA expression level
- TIP1 (YBR067C), putative lipase: microarray RNA expression level
- ALG14 (YBR070C), N-acetylglucosaminyldiphosphodolichol N-acetylglucosaminyltransferase anchoring subunit ALG14: chromatin immunoprecipitation-chip
- YBR071W, uncharacterized protein: chromatin immunoprecipitation-chip
- CYC8 (YBR112C), transcription regulator CYC8: chromatin immunoprecipitation-chip
- RAD16 (YBR114W), DNA repair protein RAD16: chromatin immunoprecipitation-chip
- HSL7 (YBR133C), protein arginine N-methyltransferase: chromatin immunoprecipitation-chip, cellular response to heat
- CSH1 (YBR161W), mannosylinositol phosphorylceramide synthase catalytic subunit CSH1: chromatin immunoprecipitation-chip
- TOS1 (YBR162C), Tos1p: chromatin immunoprecipitation-chip
- YSY6 (YBR162W-A), Ysy6p: chromatin immunoprecipitation-chip
- EXO5 (YBR163W), Exo5p: chromatin immunoprecipitation-chip
- SSE2 (YBR169C), adenyl-nucleotide exchange factor SSE2: microarray RNA expression level
- COS2 (YBR302C), Cos2p: microarray RNA expression level
- PGS1 (YCL004W), CDP-diacylglycerol--glycerol-3-phosphate 3-phosphatidyltransferase: chromatin immunoprecipitation-chip, cellular response to heat
- GLK1 (YCL040W), glucokinase: microarray RNA expression level
- YCL042W, uncharacterized protein: microarray RNA expression level
- CHA1 (YCL064C), L-serine/L-threonine ammonia-lyase CHA1: microarray RNA expression level
- DFP3 (YCR007C), DUP240 family protein: microarray RNA expression level
- HSP30 (YCR021C), Hsp30p: microarray RNA expression level
- HCM1 (YCR065W), Hcm1p: chromatin immunoprecipitation-chip
- IMG2 (YCR071C), mitochondrial 54S ribosomal protein mL49 IMG2: chromatin immunoprecipitation-chip, cellular response to heat
- SIR2 (YDL042C), NAD-dependent histone deacetylase SIR2: chromatin immunoprecipitation-chip, cellular response to heat
- PSA1 (YDL055C), mannose-1-phosphate guanylyltransferase: chromatin immunoprecipitation-chip
- PCL2 (YDL127W), cyclin PCL2: chromatin immunoprecipitation-chip
- DLD1 (YDL174C), D-lactate dehydrogenase: chromatin immunoprecipitation-chip, cellular response to heat
- HO (YDL227C), Hop: chromatin immunoprecipitation-chip
- GYP7 (YDL234C), GTPase-activating protein GYP7: microarray RNA expression level
- BAP3 (YDR046C), amino acid transporter BAP3: chromatin immunoprecipitation-chip, cellular response to heat
- PST1 (YDR055W), Pst1p: microarray RNA expression level
- SNF11 (YDR073W), Snf11p: chromatin immunoprecipitation-chip, cellular response to heat
- CCT6 (YDR188W), chaperonin-containing T-complex subunit CCT6: chromatin immunoprecipitation-chip, cellular response to heat
- HTB1 (YDR224C), histone H2B: chromatin immunoprecipitation-chip, cellular response to heat; chromatin immunoprecipitation-chip
- HTA1 (YDR225W), histone H2A: chromatin immunoprecipitation-chip
- GIC2 (YDR309C), Gic2p: chromatin immunoprecipitation-chip
- SSN2 (YDR443C), Ssn2p: chromatin immunoprecipitation-chip, cellular response to heat
- YHP1 (YDR451C), Yhp1p: chromatin immunoprecipitation-chip, cellular response to heat; chromatin immunoprecipitation-chip
- PPN1 (YDR452W), endopolyphosphatase: chromatin immunoprecipitation-chip
- RIB3 (YDR487C), 3,4-dihydroxy-2-butanone-4-phosphate synthase RIB3: chromatin immunoprecipitation-chip, cellular response to heat
- GIN4 (YDR507C), protein kinase GIN4: chromatin immunoprecipitation-chip
- AGE1 (YDR524C), GTPase-activating protein AGE1: chromatin immunoprecipitation-chip
- YDR524C-B, uncharacterized protein: chromatin immunoprecipitation-chip
- YDR524W-C, uncharacterized protein: chromatin immunoprecipitation-chip
- SNA2 (YDR525W-A), Sna2p: chromatin immunoprecipitation-chip
- RBA50 (YDR527W), Rba50p: chromatin immunoprecipitation-chip
- IRC22 (YEL001C), Irc22p: chromatin immunoprecipitation-chip
- PMP2 (YEL017C-A), proteolipid ATPase: chromatin immunoprecipitation-chip, cellular response to heat
- GTT3 (YEL017W), Gtt3p: chromatin immunoprecipitation-chip, cellular response to heat
- UTR2 (YEL040W), chitin transglycosylase UTR2: chromatin immunoprecipitation-chip, cellular response to heat; chromatin immunoprecipitation-chip
- MNN1 (YER001W), alpha-1,3-mannosyltransferase MNN1: chromatin immunoprecipitation-chip
- YER010C, bifunctional 4-hydroxy-4-methyl-2-oxoglutarate aldolase/oxaloacetate decarboxylase: chromatin immunoprecipitation-chip
- TIR1 (YER011W), GPI-anchored mannoprotein: chromatin immunoprecipitation-chip
- RNR1 (YER070W), ribonucleotide-diphosphate reductase subunit RNR1: chromatin immunoprecipitation-chip
- SWI4 (YER111C), SBF complex DNA-binding subunit SWI4: chromatin immunoprecipitation-chip
- LSM4 (YER112W), U6 snRNA complex subunit LSM4: chromatin immunoprecipitation-chip
- FTR1 (YER145C), high-affinity iron permease FTR1: chromatin immunoprecipitation-chip
- LSM5 (YER146W), RNA-binding protein LSM5: chromatin immunoprecipitation-chip
- SPI1 (YER150W), Spi1p: chromatin immunoprecipitation-chip, cellular response to heat; microarray RNA expression level
- YER187W, uncharacterized protein: chromatin immunoprecipitation-chip, cellular response to heat
- YFL064C, uncharacterized protein: microarray RNA expression level
- GSY1 (YFR015C), glycogen (starch) synthase GSY1: microarray RNA expression level
- IGD1 (YFR017C), Igd1p: chromatin immunoprecipitation-chip
- PTR3 (YFR029W), Ptr3p: chromatin immunoprecipitation-chip, cellular response to heat
- OCH1 (YGL038C), initiation-specific alpha-1,6-mannosyltransferase: chromatin immunoprecipitation-chip
- MPT5 (YGL178W), Mpt5p: chromatin immunoprecipitation-chip
- TOS3 (YGL179C), serine/threonine protein kinase TOS3: chromatin immunoprecipitation-chip
- VID30 (YGL227W), glucose-induced degradation complex subunit VID30: chromatin immunoprecipitation-chip, cellular response to heat
- HXK2 (YGL253W), hexokinase 2: chromatin immunoprecipitation-chip
- ZRT1 (YGL255W), high-affinity Zn(2+) transporter ZRT1: microarray RNA expression level
- MSB2 (YGR014W), Msb2p: chromatin immunoprecipitation-chip
- BUD9 (YGR041W), Bud9p: chromatin immunoprecipitation-chip
- NQM1 (YGR043C), sedoheptulose-7-phosphate:D-glyceraldehyde-3-phosphate transaldolase NQM1: chromatin immunoprecipitation-chip, cellular response to heat
- YGR079W, uncharacterized protein: chromatin immunoprecipitation-chip, cellular response to heat
- CLB6 (YGR109C), B-type cyclin CLB6: chromatin immunoprecipitation-chip
- YGR109W-A, gag protein: chromatin immunoprecipitation-chip
- YGR109W-B, gag-pol fusion protein: chromatin immunoprecipitation-chip
- YGR111W, uncharacterized protein: chromatin immunoprecipitation-chip, cellular response to heat
- TPO2 (YGR138C), spermine transporter: microarray RNA expression level
- RTS3 (YGR161C), Rts3p: chromatin immunoprecipitation-chip, cellular response to heat
- YGR161W-C, uncharacterized protein: chromatin immunoprecipitation-chip, cellular response to heat
- CRH1 (YGR189C), transglycosylase: chromatin immunoprecipitation-chip
- PDX1 (YGR193C), Pdx1p: chromatin immunoprecipitation-chip, cellular response to heat
- TOS2 (YGR221C), Tos2p: chromatin immunoprecipitation-chip
- PET54 (YGR222W), Pet54p: chromatin immunoprecipitation-chip
- SOL4 (YGR248W), 6-phosphogluconolactonase SOL4: microarray RNA expression level
- MGA1 (YGR249W), Mga1p: chromatin immunoprecipitation-chip
- RIE1 (YGR250C), Rie1p: microarray RNA expression level
- COS8 (YHL048W), Cos8p: microarray RNA expression level
- YHL049C, uncharacterized protein: microarray RNA expression level
- DED81 (YHR019C), asparagine--tRNA ligase DED81: chromatin immunoprecipitation-chip, cellular response to heat
- GIC1 (YHR061C), Gic1p: chromatin immunoprecipitation-chip
- SKG6 (YHR149C), Skg6p: chromatin immunoprecipitation-chip
- PEX28 (YHR150W), Pex28p: chromatin immunoprecipitation-chip
- GPP1 (YIL053W), glycerol-1-phosphatase GPP1: chromatin immunoprecipitation-chip, cellular response to heat
- VHR1 (YIL056W), Vhr1p: chromatin immunoprecipitation-chip
- PRK1 (YIL095W), serine/threonine protein kinase PRK1: chromatin immunoprecipitation-chip, cellular response to heat
- QDR2 (YIL121W), cation transporter: chromatin immunoprecipitation-chip
- SIM1 (YIL123W), putative glucosidase SIM1: chromatin immunoprecipitation-chip, cellular response to heat; chromatin immunoprecipitation-chip
- NRE1 (YIR035C), sepiapterin reductase family protein: chromatin immunoprecipitation-chip, cellular response to heat
- YJL068C, S-formylglutathione hydrolase: chromatin immunoprecipitation-chip, cellular response to heat
- PRY1 (YJL079C), sterol-binding protein: microarray RNA expression level
- NCA3 (YJL116C), SUN family protein NCA3: microarray RNA expression level
- HSP150 (YJL159W), heat shock protein HSP150: chromatin immunoprecipitation-chip, cellular response to heat; microarray RNA expression level
- CPS1 (YJL172W), Gly-Xaa carboxypeptidase: microarray RNA expression level
- PFD1 (YJL179W), prefolding complex chaperone subunit: chromatin immunoprecipitation-chip, cellular response to heat
- MNN5 (YJL186W), alpha-1,2-mannosyltransferase MNN5: chromatin immunoprecipitation-chip
- SWE1 (YJL187C), tyrosine protein kinase SWE1: chromatin immunoprecipitation-chip
- RPL39 (YJL189W), 60S ribosomal protein eL39 RPL39: chromatin immunoprecipitation-chip, cellular response to heat
- RPS22A (YJL190C), 40S ribosomal protein uS8 RPS22A: chromatin immunoprecipitation-chip, cellular response to heat
- CDC6 (YJL194W), AAA family ATPase CDC6: chromatin immunoprecipitation-chip, cellular response to heat
- ELO1 (YJL196C), fatty acid elongase ELO1: chromatin immunoprecipitation-chip, cellular response to heat
- YJL225C, Y' element ATP-dependent helicase: microarray RNA expression level
- BNA1 (YJR025C), 3-hydroxyanthranilate 3,4-dioxygenase: microarray RNA expression level
- KCH1 (YJR054W), Kch1p: chromatin immunoprecipitation-chip
- STE24 (YJR117W), zinc metalloprotease: chromatin immunoprecipitation-chip, cellular response to heat
- RPS5 (YJR123W), 40S ribosomal protein uS7 RPS5: chromatin immunoprecipitation-chip, cellular response to heat
- CAP1 (YKL007W), Cap1p: chromatin immunoprecipitation-chip, cellular response to heat; chromatin immunoprecipitation-chip
- LAC1 (YKL008C), sphingosine N-acyltransferase LAC1: chromatin immunoprecipitation-chip
- IXR1 (YKL032C), DNA-binding transcription repressor IXR1: chromatin immunoprecipitation-chip, cellular response to heat
- PHD1 (YKL043W), Phd1p: chromatin immunoprecipitation-chip
- YKL096C-B, uncharacterized protein: chromatin immunoprecipitation-chip
- CWP1 (YKL096W), Cwp1p: chromatin immunoprecipitation-chip
- CWP2 (YKL096W-A), Cwp2p: chromatin immunoprecipitation-chip; microarray RNA expression level
- HSL1 (YKL101W), protein kinase HSL1: chromatin immunoprecipitation-chip
- APE1 (YKL103C), metalloaminopeptidase APE1: chromatin immunoprecipitation-chip, cellular response to heat; chromatin immunoprecipitation-chip; microarray RNA expression level
- PRY2 (YKR013W), sterol-binding protein: microarray RNA expression level
- UTH1 (YKR042W), SUN family protein UTH1: chromatin immunoprecipitation-chip
- PTR2 (YKR093W), Ptr2p: microarray RNA expression level
- YEH1 (YLL012W), sterol esterase: chromatin immunoprecipitation-chip, cellular response to heat
- HSP104 (YLL026W), chaperone ATPase HSP104: microarray RNA expression level
- YEH2 (YLR020C), sterol esterase: chromatin immunoprecipitation-chip, cellular response to heat
- PDC1 (YLR044C), indolepyruvate decarboxylase 1: chromatin immunoprecipitation-chip
- RAX2 (YLR084C), Rax2p: chromatin immunoprecipitation-chip
- MIM2 (YLR099W-A), Mim2p: chromatin immunoprecipitation-chip, cellular response to heat
- YPS3 (YLR121C), aspartyl protease: microarray RNA expression level
- YLR162W, uncharacterized protein: chromatin immunoprecipitation-chip, cellular response to heat
- TFS1 (YLR178C), Tfs1p: microarray RNA expression level
- NCW2 (YLR194C), Ncw2p: microarray RNA expression level
- YLR297W, uncharacterized protein: microarray RNA expression level
- TMA10 (YLR327C), Tma10p: microarray RNA expression level
- MID2 (YLR332W), Mid2p: chromatin immunoprecipitation-chip
- ILV5 (YLR355C), ketol-acid reductoisomerase: microarray RNA expression level
- URA4 (YLR420W), dihydroorotase: microarray RNA expression level
- YLR462W, uncharacterized protein: microarray RNA expression level
- YLR464W, uncharacterized protein: microarray RNA expression level
- BSC3 (YLR465C), Dubious open reading frame; unlikely to encode a functional protein, based on available experimental and comparative sequence data; not conserved in closely related Saccharomyces species; 100% of YLR465C overlaps the uncharacterized ORF YLR464W and 86% of YLR465C overlaps the verified gene YRF1-4: microarray RNA expression level
- YRF1-5 (YLR467W), Y' element ATP-dependent helicase protein 1 copy 5: microarray RNA expression level
- YOX1 (YML027W), Yox1p: chromatin immunoprecipitation-chip
- SML1 (YML058W), ribonucleotide reductase inhibiting protein SML1: chromatin immunoprecipitation-chip, cellular response to heat
- YML083C, uncharacterized protein: chromatin immunoprecipitation-chip, cellular response to heat
- TSL1 (YML100W), trehalose 6-phosphate synthase/phosphatase complex subunit: chromatin immunoprecipitation-chip, cellular response to heat; microarray RNA expression level
- CUE4 (YML101C), Cue4p: chromatin immunoprecipitation-chip, cellular response to heat
- COS3 (YML132W), Cos3p: microarray RNA expression level
- YML133C, Y' element ATP-dependent helicase: microarray RNA expression level
- PLB2 (YMR006C), lysophospholipase: microarray RNA expression level
- SOK2 (YMR016C), Sok2p: chromatin immunoprecipitation-chip
- SPO20 (YMR017W), Spo20p: chromatin immunoprecipitation-chip
- YPK2 (YMR104C), putative protein kinase YPK2: microarray RNA expression level
- YMR105W-A, uncharacterized protein: chromatin immunoprecipitation-chip, cellular response to heat
- GID8 (YMR135C), glucose-induced degradation complex subunit GID8: chromatin immunoprecipitation-chip, cellular response to heat; chromatin immunoprecipitation-chip
- GAT2 (YMR136W), Gat2p: chromatin immunoprecipitation-chip
- SPT21 (YMR179W), Spt21p: chromatin immunoprecipitation-chip
- CLN1 (YMR199W), cyclin CLN1: chromatin immunoprecipitation-chip
- EFR3 (YMR212C), Efr3p: chromatin immunoprecipitation-chip, cellular response to heat
- GAD1 (YMR250W), glutamate decarboxylase GAD1: microarray RNA expression level
- HOR7 (YMR251W-A), Hor7p: chromatin immunoprecipitation-chip, cellular response to heat
- ATR2 (YMR279C), Atr2p: chromatin immunoprecipitation-chip
- SCW10 (YMR305C), putative family 17 glucosidase: chromatin immunoprecipitation-chip
- FKS3 (YMR306W), putative 1,3-beta-D-glucan synthase: chromatin immunoprecipitation-chip
- GAS1 (YMR307W), 1,3-beta-glucanosyltransferase GAS1: chromatin immunoprecipitation-chip
- DIA1 (YMR316W), Dia1p: microarray RNA expression level
- NCE103 (YNL036W), carbonate dehydratase NCE103: microarray RNA expression level
- LEU4 (YNL104C), 2-isopropylmalate synthase LEU4: chromatin immunoprecipitation-chip, cellular response to heat
- YNL115C, uncharacterized protein: chromatin immunoprecipitation-chip, cellular response to heat
- YGP1 (YNL160W), Ygp1p: microarray RNA expression level
- MDG1 (YNL173C), Mdg1p: chromatin immunoprecipitation-chip, cellular response to heat
- NNR1 (YNL200C), NADHX epimerase: microarray RNA expression level
- PDR16 (YNL231C), phosphatidylinositol transporter: chromatin immunoprecipitation-chip, cellular response to heat; chromatin immunoprecipitation-chip
- CAF120 (YNL278W), Caf120p: chromatin immunoprecipitation-chip, cellular response to heat
- PCL1 (YNL289W), Pcl1p: chromatin immunoprecipitation-chip; microarray RNA expression level
- MID1 (YNL291C), Mid1p: chromatin immunoprecipitation-chip, cellular response to heat
- CLA4 (YNL298W), serine/threonine protein kinase CLA4: chromatin immunoprecipitation-chip, cellular response to heat; chromatin immunoprecipitation-chip
- TOS6 (YNL300W), Tos6p: microarray RNA expression level
- YNL320W, uncharacterized protein: chromatin immunoprecipitation-chip, cellular response to heat
- THI12 (YNL332W), 4-amino-5-hydroxymethyl-2-methylpyrimidine phosphate synthase: microarray RNA expression level
- COS1 (YNL336W), Cos1p: microarray RNA expression level
- CSI2 (YOL007C), Csi2p: microarray RNA expression level
- PLB3 (YOL011W), lysophospholipase: chromatin immunoprecipitation-chip, cellular response to heat; chromatin immunoprecipitation-chip
- HTZ1 (YOL012C), histone H2AZ: chromatin immunoprecipitation-chip
- CMK2 (YOL016C), calmodulin-dependent protein kinase CMK2: microarray RNA expression level
- YOL038C-A, uncharacterized protein: chromatin immunoprecipitation-chip, cellular response to heat
- ARG1 (YOL058W), argininosuccinate synthase: microarray RNA expression level
- SKM1 (YOL113W), putative serine/threonine protein kinase SKM1: chromatin immunoprecipitation-chip, cellular response to heat; chromatin immunoprecipitation-chip
- PTH4 (YOL114C), Pth4p: chromatin immunoprecipitation-chip, cellular response to heat; chromatin immunoprecipitation-chip
- YOL162W, uncharacterized protein: chromatin immunoprecipitation-chip, cellular response to heat
- BUD21 (YOR078W), Bud21p: chromatin immunoprecipitation-chip, cellular response to heat
- GAC1 (YOR178C), protein phosphatase regulator GAC1: chromatin immunoprecipitation-chip
- ENV9 (YOR246C), Env9p: chromatin immunoprecipitation-chip
- SRL1 (YOR247W), Srl1p: chromatin immunoprecipitation-chip; microarray RNA expression level
- YOR248W: microarray RNA expression level
- TPO4 (YOR273C), Tpo4p: chromatin immunoprecipitation-chip, cellular response to heat; microarray RNA expression level
- YOR338W, uncharacterized protein: microarray RNA expression level
- NDD1 (YOR372C), Ndd1p: chromatin immunoprecipitation-chip
- NUD1 (YOR373W), Nud1p: chromatin immunoprecipitation-chip
- AMF1 (YOR378W), Amf1p: chromatin immunoprecipitation-chip
- YOR385W, uncharacterized protein: microarray RNA expression level
- CIP1 (YPL014W), Cip1p: microarray RNA expression level
- HST2 (YPL015C), histone deacetylase HST2: chromatin immunoprecipitation-chip, cellular response to heat
- VTC3 (YPL019C), vacuolar transporter chaperone: chromatin immunoprecipitation-chip, cellular response to heat
- CAR1 (YPL111W), arginase: chromatin immunoprecipitation-chip, cellular response to heat
- SVS1 (YPL163C), Svs1p: chromatin immunoprecipitation-chip; microarray RNA expression level
- ACM1 (YPL267W), Acm1p: chromatin immunoprecipitation-chip
- HSP32 (YPL280W), glutathione-independent methylglyoxalase family protein: chromatin immunoprecipitation-chip, cellular response to heat
- SUT2 (YPR009W), Sut2p: chromatin immunoprecipitation-chip, cellular response to heat; chromatin immunoprecipitation-chip
- CMR3 (YPR013C), Cmr3p: chromatin immunoprecipitation-chip
- YPR015C, uncharacterized protein: chromatin immunoprecipitation-chip, cellular response to heat
- YOP1 (YPR028W), Yop1p: chromatin immunoprecipitation-chip, cellular response to heat
- CLB2 (YPR119W), B-type cyclin CLB2: chromatin immunoprecipitation-chip
- KRE6 (YPR159W), beta-glucan synthesis-associated protein KRE6: chromatin immunoprecipitation-chip

Regulator gene: YER111C, SBF complex DNA-binding subunit SWI4
